Integrative analysis to explore the biological association between environmental skin diseases and ambient particulate matter
Integrative analysis to explore the biological association between environmental skin diseases and ambient particulate matter. Hyun Soo Kim, et al. Sci Rep. 2022;12:9750. PMC9192598, F3

Potential biological signaling networks related to PM-induced skin diseases predicted from our NGS-based experimental data. Direct biological interaction among the identified DEG from in vitro RNA-seq analysis. (a) Biological functions predicted to be altered according to the signaling networks were analyzed using Pathway Studio. The predicted functions are presented as a “functional class” among the genes in the pathway. (b) Cellular processes predicted to be affected according to the signaling networks were analyzed using Pathway Studio. The descriptions of the schematic symbols are located to the left of each figure. Upregulated and down regulated genes are highlighted in pink and blue respectively.

Possible Homo sapiens genes, matched automatically to the figure's text: LCN2, LIF, IL1RN, KRT10, TGFA, NOS1, CSF2, HMOX1, CYP1A1, MMP1, IL24, SERPINB2, TNC, EREG, IL18, PLAUR, DCN, TNFSF10, PLAU, MMP9, FOS, JUN
